MNXR97139: Cadaverine aminotranferase

Reaction: 2-oxoglutarate (MNXM1368744) + cadaverine (MNXM943) = 1-piperideine (MNXM1438) + L-glutamate (MNXM741173) + H2O (WATER)
Mass and charge balanced.
Compounds:
- 2-oxoglutarate (MNXM1368744; chebi:16810), C5H4O5, charge -2, SMILES O=C([O-])CCC(=O)C(=O)[O-]
- cadaverine (MNXM943; chebi:58384), C5H16N2, charge 2, SMILES [NH3+]CCCCC[NH3+]
- 1-piperideine (MNXM1438; chebi:144897), C5H10N, charge 1, SMILES C1=[NH+]CCCC1
- L-glutamate (MNXM741173; chebi:29985), C5H8NO4, charge -1, SMILES [NH3+][C@@H](CCC(=O)[O-])C(=O)[O-]
- H2O (WATER; mnx:WATER), H2O, charge 0, SMILES [H]O[H]

The same reaction in each source database:
- BiGG DAPAT (Cadaverine aminotranferase): L-Glutamate + H+ + H2O H2O + Piperideine = 1,5-Diaminopentane + 2-Oxoglutarate
- ModelSEED rxn12741 (Cadaverine aminotranferase; DAPAT): 2-Oxoglutarate + Cadaverine = H2O + L-Glutamate + Piperideine
- VMH DAPAT: 1,5-Diaminopentane + 2-Oxoglutarate => h + Water + L-glutamate + Piperideine
